(8E,10S)-10-Hydroperoxyoctadeca-8-enoate
KEGG compound C20702
Also called: (8E,10S)-10-Hydroperoxy-8-octadecenoate

Properties
* Formula: C18H34O4
* Exact mass: 314.2457
* Mol weight: 314.46

Reactions
* (9Z)-Octadecenoic acid + Oxygen <=> (8E,10S)-10-Hydroperoxyoctadeca-8-enoate (R10576, EC 1.13.11.77)

Cross-references
* PubChem: 254741171
